[enzyme]-lysine (cpd13044) in ModelSEED biochemistry

formula C7H14N3O2R2, charge 1, mass 173.0; SMILES *NC(=O)[C@H](CCCC[NH3+])NC(*)=O

Synonyms: [eIF5A-precursor]-lysine

KEGG C07281

Formed in:
- [enzyme]-lysine + N-(4-Aminobutylidene)-[enzyme]-lysine <=> [enzyme]-lysine + N-(4-Aminobutylidene)-[enzyme]-lysine (rxn60733)
Consumed in:
- Spermidine + [enzyme]-lysine <=> 1,3-Propanediamine + [eIF5A-precursor]-deoxyhypusine (rxn06900, EC 2.5.1.46)
- [enzyme]-lysine + Dehydrospermidine <=> 1,3-Propanediamine + N-(4-Aminobutylidene)-[enzyme]-lysine (rxn07310, EC 2.5.1.46)